MNXR137185: Delta(3,5)-Delta(2,4)-dienoyl-CoA isomerase

Reaction: trans-2,4-C18-CoA = trans-3,5-C18-CoA
Not balanced or not checked.
Compounds:
- trans-2,4-C18-CoA (MNXM13071; seedM:cpd16867)
- trans-3,5-C18-CoA (MNXM13088; seedM:cpd16870)

The same reaction in each source database:
- ModelSEED rxn12890 (Delta(3,5)-Delta(2,4)-dienoyl-CoA isomerase; DCI1_6): trans-3,5-C18-CoA = trans-2,4-C18-CoA
